guca1c (ZFIN:ZDB-GENE-030829-1)
Organism: Danio rerio
Type: Gene Ontology causal activity model

Annotated activities:
- guca1c has calcium ion binding [direct assay: PMID 21829700]
- guca1c has calcium sensitive guanylate cyclase activator activity [direct assay: PMID 11860507]
- guca1c has guanylate cyclase activator activity [sequence similarity: PMID 15486694]